Automatic matches of the figure's words to Homo sapiens gene names (unchecked): DECR1, MT1L, PFKL, ATP8A2, WDTC1, KAT5, METTL8, ITFG1, TIPRL, PAEP, PREP, PTPN22, PHKA2, FLVCR1, LNCAROD, DHPS, PIEZO1, TAF1, AR

Caption: Metabolic pathway of tyrosine synthesis in Corynebacterium crenatum. Red font indicates that the gene is overexpressed. The green “x” indicates that the gene has been knocked out. mtlT encodes mannitol transporter; aroG encodes 3-deoxy-7-phosphoheptulonate synthase from E. coli; aroB encodes 3-dehydroquinate synthase; aroD encodes putative 3-dehydroquinate dehydratase; aroE encodes shikimate dehydrogenase; qsuB encodes 3-dehydroshikimate dehydratase; qsuD encodes shikimate dehydrogenase; trpE encodes anthranilate synthase; pheA encodes prephenate dehydratase; tyrA encodes arogenate dehydrogenase from E. coli; aroP encodes aromatic amino acid transport protein; tyrP encodes tyrosine permease; pyk encodes pyruvate kinase; ppsA encodes phosphoenolpyruvate synthase; mtlD encodes mannitol dehydrogenase; mtlR encodes mannitol repressor; pfkB encodes fructose-1-phosphate kinase; DAHP: 3-deoxy-7-phosphoheptulonate; DHQ: 3-dehydroquinic acid; DHS: 3-dehydroshikimic acid; SA: shikimic acid; CA: chorismate acid
Paper: Metabolic engineering of Corynebacterium crenatum for enhanced L-tyrosine production from mannitol and glucose. Gang Yang, et al. Microb Cell Fact. 2024;23(NA). PMC11494989, F1
Pathway figure: Metabolic pathway of tyrosine synthesis in Corynebacterium crenatum
